Pathway figure: Genes and signaling pathways involved in ureteric budding
Paper: Lower urinary tract development and disease. Hila Milo Rasouly, et al. Wiley Interdiscip Rev Syst Biol Med. ;5(3):307-342. PMC3627353, FIGURE 2
Candidate Homo sapiens genes, from OCR of the figure and alias matching: BMP4, FOXC1, FOXC2, GDNF, ROBO2, RET, SLIT2, GATA3, SALL1, EYA1, SIX1, PAX2

Caption: Genes and signaling pathways involved in ureteric budding. Scheme of signaling pathways between the ureteric buds (green) and the metanephric mesenchyme (yellow-orange). The most important inducer of UB outgrowth is the Receptor Tyrosine Kinase signaling pathway mediated by Gdnf and its receptor Ret. Ret is expressed by the nephric duct (green) and ureteric buds (green). Gdnf is secreted by the metanephric mesenchyme (yellow). The coordination of different signaling pathways in the anterior mesenchyme and the metanephric mesenchyme play a crucial role in the development of a single ureteric bud.
